Chlortetracycline
Danio rerio, Comparative Toxicogenomics Database, MeSH D002751

Interactions in context:
- [Ciprofloxacin co-treated with Ofloxacin co-treated with Norfloxacin co-treated with Enrofloxacin co-treated with Chlortetracycline co-treated with Doxycycline] results in increased activity of ACHE protein (PMID 28496033)
- [Ciprofloxacin co-treated with Ofloxacin co-treated with Norfloxacin co-treated with Enrofloxacin co-treated with Chlortetracycline co-treated with Doxycycline] results in increased expression of AHRRA mRNA (PMID 28496033)
- [Ciprofloxacin co-treated with Ofloxacin co-treated with Norfloxacin co-treated with Enrofloxacin co-treated with Chlortetracycline co-treated with Doxycycline] affects the expression of CKMA mRNA (PMID 28496033)
- [Ciprofloxacin co-treated with Ofloxacin co-treated with Norfloxacin co-treated with Enrofloxacin co-treated with Chlortetracycline co-treated with Doxycycline] results in decreased expression of CYP3A65 mRNA (PMID 28496033)

Effects on cell and tissue processes:
- [Ciprofloxacin co-treated with Ofloxacin co-treated with Norfloxacin co-treated with Enrofloxacin co-treated with Chlortetracycline co-treated with Doxycycline] results in increased creatine kinase activity, in Muscles (PMID 28496033)
- [Ciprofloxacin co-treated with Ofloxacin co-treated with Norfloxacin co-treated with Enrofloxacin co-treated with Chlortetracycline co-treated with Doxycycline] affects creatinine metabolic process, in Muscles (PMID 28496033)
- [Ciprofloxacin co-treated with Ofloxacin co-treated with Norfloxacin co-treated with Enrofloxacin co-treated with Chlortetracycline co-treated with Doxycycline] results in decreased determination of adult lifespan (PMID 28496033)
- [Ciprofloxacin co-treated with Ofloxacin co-treated with Norfloxacin co-treated with Enrofloxacin co-treated with Chlortetracycline co-treated with Doxycycline] affects developmental process, in Embryo, Nonmammalian, Yolk Sac (PMID 28496033)
- [Ciprofloxacin co-treated with Ofloxacin co-treated with Norfloxacin co-treated with Enrofloxacin co-treated with Chlortetracycline co-treated with Doxycycline] affects developmental process, in Embryo, Nonmammalian, Pericardium (PMID 28496033)
- [Ciprofloxacin co-treated with Ofloxacin co-treated with Norfloxacin co-treated with Enrofloxacin co-treated with Chlortetracycline co-treated with Doxycycline] affects developmental process, in Embryo, Nonmammalian, Hair Cells, Auditory, Inner (PMID 28496033)
- [Ciprofloxacin co-treated with Ofloxacin co-treated with Norfloxacin co-treated with Enrofloxacin co-treated with Chlortetracycline co-treated with Doxycycline] results in increased endoplasmic reticulum disassembly, in Liver, Hepatocytes, Endoplasmic Reticulum, Rough (PMID 28496033)
- [Ciprofloxacin co-treated with Ofloxacin co-treated with Norfloxacin co-treated with Enrofloxacin co-treated with Chlortetracycline co-treated with Doxycycline] results in decreased hatching (PMID 28496033)
- [Ciprofloxacin co-treated with Ofloxacin co-treated with Norfloxacin co-treated with Enrofloxacin co-treated with Chlortetracycline co-treated with Doxycycline] results in increased lipid catabolic process, in Liver (PMID 28496033)
- [Ciprofloxacin co-treated with Ofloxacin co-treated with Norfloxacin co-treated with Enrofloxacin co-treated with Chlortetracycline co-treated with Doxycycline] results in increased lipid droplet formation, in Liver, Hepatocytes (PMID 28496033)
- [Ciprofloxacin co-treated with Ofloxacin co-treated with Norfloxacin co-treated with Enrofloxacin co-treated with Chlortetracycline co-treated with Doxycycline] results in increased lysosome organization, in Liver, Hepatocytes (PMID 28496033)
- [Ciprofloxacin co-treated with Ofloxacin co-treated with Norfloxacin co-treated with Enrofloxacin co-treated with Chlortetracycline co-treated with Doxycycline] results in decreased mitochondrion organization, in Muscle, Skeletal (PMID 28496033)
- [Ciprofloxacin co-treated with Ofloxacin co-treated with Norfloxacin co-treated with Enrofloxacin co-treated with Chlortetracycline co-treated with Doxycycline] results in decreased mitochondrion organization, in Liver, Hepatocytes (PMID 28496033)
- [Ciprofloxacin co-treated with Ofloxacin co-treated with Norfloxacin co-treated with Enrofloxacin co-treated with Chlortetracycline co-treated with Doxycycline] results in decreased sarcomere organization, in Muscle, Skeletal (PMID 28496033)
- [Ciprofloxacin co-treated with Ofloxacin co-treated with Norfloxacin co-treated with Enrofloxacin co-treated with Chlortetracycline co-treated with Doxycycline] results in decreased sperm motility, in Spermatozoa (PMID 28496033)
